Organism: Homo sapiens
Source: OmniPath curated transcription factor targets

Targets, with the resources that list them (3):
- CDKN2B (cyclin dependent kinase inhibitor 2B): CollecTRI, SIGNOR; PMID 26470845
- FABP4 (fatty acid binding protein 4): CollecTRI, TRRUST; PMID 21047783
- CDKN2A (cyclin dependent kinase inhibitor 2A): CollecTRI, SIGNOR; PMID 29967380

Transcription factor: ASXL1 (ASXL transcriptional regulator 1)
